Possible Homo sapiens genes, matched automatically to the figure's text: ATM, ATR, MDM2

Caption: Phosphorylation of the HPV E6 PBM links cellular stress response signaling to E6 inhibition of p53 transcriptional activity. The model shows how the E6 PBM can become phosphorylated following exposure to various stress-inducing conditions. Our results demonstrate the involvement of at least two major pathways. The DDR pathway through Chk1 activation leads directly to E6 phosphorylation, and Chk2 activation results in E6 phosphorylation via PKA. Other, unknown cellular kinases are also likely to be involved, for instance, those induced following cycloheximide treatment. Our studies provide compelling evidence of a direct link from the induction of oxidative-stress-induced DDR to the phospho-regulation of HPV E6 oncoproteins. Finally, we propose that phosphorylation of E6 contributes to the inhibition of p53 transcriptional activity, possibly through a mechanism involving 14-3-3 proteins.
Paper: The Human Papillomavirus E6 PDZ Binding Motif Links DNA Damage Response Signaling to E6 Inhibition of p53 Transcriptional Activity. Jayashree Thatte, et al. J Virol. 2018 Aug 15;92(16):e00465-18. PMC6069177, FIG 7
Pathway figure: Phosphorylation of the HPV E6 PBM links cellular stress response signaling to E6 inhibition of p53 transcriptional activity
